Host-Pathogen Dialogues in Autophagy, Apoptosis, and Necrosis during Mycobacterial Infection
Host-Pathogen Dialogues in Autophagy, Apoptosis, and Necrosis during Mycobacterial Infection. Jin Kyung Kim, et al. Immune Netw. 2020 Oct;20(5):e37. PMC7609165, F1

ESX-1 secretion system damage Mtb-contained phagosome and resist from xenophagic pathway. Parkin1 and Smurf1 ubiuitinate damaged Mtb-contained phagosome to control Mtb survival. During Mtb infection, cGAS binds Mtb DNA and then activate type I interferons through STING pathway. In addition, damaged phagosome recruits Galectin-3, resulting in Galectin-3-TRIM16-ULK1-Beclin-1-ATG16L1 complex and initiation of autophagy. Galectin-8 suppresses mTOR activity in response to lysosomal damage. In IFN-γ-activated macrophages, ubiquilin 1 promotes ubiquitin, p62, and LC3 around Mtb and IFN-γ-induced IRGM interacts with autophagy machinery such as Beclin 1, ULK1, and ATG16L1. Mtb eis gene play role in regulating of autophagy. Furthermore, CpsA, protein of Mtb, evades from LAP and inhibits LAPosome formation during Mtb infection. In mouse and guinea pigs model, agonists for both CLEC4E and TLR4 activate autophagy, thereby reducing bacterial load. Sirtuin 3, enhances autophagy through TFEB and PPARA.

Automatic matches of the figure's words to Homo sapiens gene names (unchecked): TLR4, CLEC4E, MYD88, CGAS, TRIM16, ESX1, IRGM, ATG16L1, MTOR, PPARA, TFEB
Automatic matches of the figure's words to Mus musculus gene names (unchecked): Tlr4, Clec4e, Myd88, Cgas, Trim16, Esx1, Atg16l1, Mtor, Ppara, Tfeb
